Organism: Rhizobium leguminosarum bv. trifolii

Sub-pathway: UMP from orotate
Step 1 of 2: Orotate phosphoribosyltransferase, gene pyrE, UniProt P42719, EC 2.4.2.10
  orotidine 5'-phosphate + diphosphate = orotate + 5-phospho-alpha-D-ribose 1-diphosphate [RHEA:10380]
  Cofactors: Mg(2+)

Pathway: UMP biosynthesis via de novo pathway (pyrimidine metabolism) in Rhizobium leguminosarum bv. trifolii.
